MNXR145486: Lysyl-tRNA synthetase

Reaction: diphosphate (MNXM11) + AMP (MNXM728294) + L-Lysine-tRNA (Lys) (MNXM741246) = L-lysine (MNXM1364268) + ATP (MNXM3) + a tRNALys (MNXM90881)
Not balanced or not checked.
Compounds:
- diphosphate (MNXM11; chebi:33019), HO7P2, charge -3, SMILES [H]OP(=O)([O-])OP(=O)([O-])[O-]
- AMP (MNXM728294; chebi:456215), C10H12N5O7P, charge -2, SMILES NC1=NC=NC2=C1N=CN2[C@@H]1O[C@H](COP(=O)([O-])[O-])[C@@H](O)[C@H]1O
- L-Lysine-tRNA (Lys) (MNXM741246; seedM:cpd15249)
- L-lysine (MNXM1364268; chebi:32551), C6H15N2O2, charge 1, SMILES [NH3+]CCCC[C@H]([NH3+])C(=O)[O-]
- ATP (MNXM3; chebi:30616), C10H12N5O13P3, charge -4, SMILES NC1=NC=NC2=C1N=CN2[C@@H]1O[C@H](COP(=O)([O-])OP(=O)([O-])OP(=O)([O-])[O-])[C@@H](O)[C@H]1O
- a tRNALys (MNXM90881; metacycM:LYS-tRNAs), C28H34N11O21P3*, charge -3, SMILES [*]OP(=O)([O-])OC[C@H]1O[C@@H](N2C=CC(N)=NC2=O)[C@H](O)[C@@H]1OP(=O)([O-])OC[C@H]1O[C@@H](N2C=CC(N)=NC2=O)[C@H](O)[C@@H]1OP(=O)([O-])OC[C@H]1O[C@@H](N2C=NC3=C(N)N=CN=C32)[C@H](O)[C@@H]1O
EC numbers: 6.1.1.6 (lysine--tRNA ligase)

The same reaction in each source database:
- ModelSEED rxn08857 (Lysyl-tRNA synthetase; LYSTRS): ATP + L-Lysine + tRNA(Lys) = PPi + AMP + H+ + L-Lysine-tRNA (Lys)
- ModelSEED rxn30405 (Lysyl-tRNA synthetase, mitochondrial; LYSTRSm; Lysyl-tRNA synthetase): ATP + L-Lysine + tRNA(Lys) = PPi + AMP + H+ + L-Lysine-tRNA (Lys)
